Fatty acid beta-oxidation in Stutzerimonas stutzeri (strain A1501) (Pseudomonas stutzeri)

Class: Lipid metabolism

Member: 3-ketoacyl-CoA thiolase, gene fadA (PST_1727), UniProt A4VKA4, EC 2.3.1.16
  an acyl-CoA + acetyl-CoA = a 3-oxoacyl-CoA + CoA [RHEA:21564]
  Location: Cytoplasm
  Function: Catalyzes the final step of fatty acid oxidation in which acetyl-CoA is released and the CoA ester of a fatty acid two carbons shorter is formed.
  Evidence for the pathway: by sequence model
Member: Fatty acid oxidation complex subunit alpha, gene fadB (PST_1726), UniProt A4VKA3, EC 4.2.1.17, 5.1.2.3, 5.3.3.8, 1.1.1.35
  a (3S)-3-hydroxyacyl-CoA + NAD(+) = a 3-oxoacyl-CoA + NADH + H(+) [RHEA:22432]
  a (3S)-3-hydroxyacyl-CoA = a (2E)-enoyl-CoA + H2O [RHEA:16105]
  a 4-saturated-(3S)-3-hydroxyacyl-CoA = a (3E)-enoyl-CoA + H2O [RHEA:20724]
  (3S)-3-hydroxybutanoyl-CoA = (3R)-3-hydroxybutanoyl-CoA [RHEA:21760]
  a (3Z)-enoyl-CoA = a 4-saturated (2E)-enoyl-CoA [RHEA:45900]
  a (3E)-enoyl-CoA = a 4-saturated (2E)-enoyl-CoA [RHEA:45228]
  Evidence for the pathway: by sequence model
